# Vitamin B1 metabolism

Organism: Mus musculus
Source: MitoCarta3.0 (Rath et al. 2021, PMID:33174596)

Members (1):
- Slc25a19 (solute carrier family 25 (mitochondrial thiamine pyrophosphate carrier), member 19): (inner membrane)

Parent terms: is a Vitamin metabolism
